MNXR206288: reaction in the MetaNetX namespace

Reaction: hexadecanoyl-CoA (MNXM1106160) + all-trans-retinol (MNXM1363773) + O2 (MNXM735438) = all-trans-retinyl hexadecanoate (MNXM1137721) + CoA (MNXM727276) + H2O (WATER)
Not balanced or not checked.
Compounds:
- hexadecanoyl-CoA (MNXM1106160; chebi:57379), C37H62N7O17P3S, charge -4, SMILES CCCCCCCCCCCCCCCC(=O)SCCNC(=O)CCNC(=O)[C@H](O)C(C)(C)COP(=O)([O-])OP(=O)([O-])OC[C@H]1O[C@@H](N2C=NC3=C2N=CN=C3N)[C@H](O)[C@@H]1OP(=O)([O-])[O-]
- all-trans-retinol (MNXM1363773; chebi:17336), C20H30O, charge 0, SMILES CC1=C(/C=C/C(C)=C/C=C/C(C)=C/CO)C(C)(C)CCC1
- O2 (MNXM735438; chebi:15379), O2, charge 0, SMILES O=O
- all-trans-retinyl hexadecanoate (MNXM1137721; chebi:17616), C36H60O2, charge 0, SMILES CCCCCCCCCCCCCCCC(=O)OC/C=C(C)/C=C/C=C(C)/C=C/C1=C(C)CCCC1(C)C
- CoA (MNXM727276; chebi:57287), C21H32N7O16P3S, charge -4, SMILES CC(C)(COP(=O)([O-])OP(=O)([O-])OC[C@H]1O[C@@H](N2C=NC3=C2N=CN=C3N)[C@H](O)[C@@H]1OP(=O)([O-])[O-])[C@@H](O)C(=O)NCCC(=O)NCCS
- H2O (WATER; mnx:WATER), H2O, charge 0, SMILES [H]O[H]

The same reaction in each source database:
- VMH PCOAAT: O2 + Palmitoyl-CoA (n-C16:0CoA) + retinol => Water + Coenzyme A + Retinyl Palmitate
